DDX23 (DEAD (Asp-Glu-Ala-Asp) box polypeptide 23)
Signalling relations curated in SPIKE. Organism: Homo sapiens.

Member of: U5 snRNP (complex)
Interacts with: TOP1 (Y2H) [PMID 17145710]; CD2BP2 (Y2H) [PMID 17145710, 17353931]; SNRNP40 (Y2H) [PMID 17145710]; SF3A2 [PMID 17332742]; RNPS1 (Y2H) [PMID 17145710, 17353931]; WBP4 [PMID 16055720]